Organism: Homo sapiens

Regulation collected from pathway and interaction resources:
1. PRKACA (cAMP-dependent protein kinase catalytic subunit alpha) acts on [this gene product] [PhosphoSite; PMID 22673573]
2. AR (Androgen receptor) regulates transcription of [this gene product] [HTRIdb; PMID 20610535]
3. Transcription factors without a cited paper, each regulates transcription of [this gene product]: E2F1 [HOCOMOCO, ReMap, RegNetwork, TRED, DoRothEA confidence B]
4. Phosphorylation at Ser359 by PRKACA [PhosphoSite]

Intercellular roles and location: intracellular, receptor

Target: PDE8A
Identifier: O60658
Protein name: High affinity cAMP-specific and IBMX-insensitive 3',5'-cyclic phosphodiesterase 8A